2-phenylphenol
Homo sapiens, Comparative Toxicogenomics Database, MeSH C004369

2-phenylphenol binds to protein:
- CYP1A2, FLT1, MMP9, SERPINB5, THRB, VDR (PMID 32278787)
- ESR1 (PMID 12598185)

2-phenylphenol results in decreased expression of mRNA:
- ABCB1, CXCL1, FMO2, IL6 (PMID 39207506)
- ESR1 (PMID 12822488)

2-phenylphenol results in increased expression of mRNA:
- ESR1, ESR2 (PMID 12737316)
- G6PD, HMOX1 (PMID 39207506)
- PGR (PMID 12822488)

2-phenylphenol results in increased activity of protein:
- NR1I3 (PMID 28927721)

Interactions in context:
- 2-phenylphenol inhibits the reaction [Dihydrotestosterone results in increased expression of AR mRNA] (PMID 21310686)
- Dihydrotestosterone inhibits the reaction [2-phenylphenol results in increased activity of AR protein] (PMID 15064155)
- CAT protein inhibits the reaction [[2-phenylphenol metabolite co-treated with NAD co-treated with Copper] results in increased mutagenesis of HRAS gene] (PMID 10334203)
- CAT protein inhibits the reaction [[2-phenylphenol metabolite co-treated with NAD co-treated with Copper] results in increased mutagenesis of TP53 gene] (PMID 10334203)
- [2-phenylphenol metabolite co-treated with NAD co-treated with Copper] results in increased mutagenesis of HRAS gene (PMID 10334203)
- bathocuproine inhibits the reaction [[2-phenylphenol metabolite co-treated with NAD co-treated with Copper] results in increased mutagenesis of HRAS gene] (PMID 10334203)
- 2-phenylphenol binds to and results in increased activity of NR1I2 protein (PMID 21115097)
- [2-phenylphenol metabolite co-treated with NAD co-treated with Copper] results in increased mutagenesis of TP53 gene (PMID 10334203)
- bathocuproine inhibits the reaction [[2-phenylphenol metabolite co-treated with NAD co-treated with Copper] results in increased mutagenesis of TP53 gene] (PMID 10334203)
